# FruR regulon

Organism: Bacillus halodurans C-125
Source: RegPrecise 3
Regulator type: Transcription factor
Size: 3 genes in 1 operons
Method: comparative genomics reconstruction; positions are relative to the first gene's start codon

Regulated operons:
- fruR-fruK-fruA. Site: TGATTATTTA-(0)-TGATTGATTT at -72 (score 8.2). Genes: fruR (BH0826): Transcriptional regulator of fructose utilization, DeoR family; fruK (BH0827): 1-phosphofructokinase (EC 2.7.1.56); fruA (BH0828): PTS system, fructose-specific IIA component (EC 2.7.1.69) / PTS system, fructose-specific IIB component (EC 2.7.1.69) / PTS system, fructose-specific IIC component (EC 2.7.1.69).

Biological process: Fructose utilization
Effector: Fructose-6-phosphate
Regulator family: DeoR
Regulator locus tag: BH0826
Regulog: FruR - Bacillales
